Pathway figure: Macrophages in cardiac fibrosis
Paper: Innate Immunity Effector Cells as Inflammatory Drivers of Cardiac Fibrosis. Denisa Baci, et al. Int J Mol Sci. 2020 Oct;21(19):7165. PMC7583949, F2
Automatic matches of the figure's words to Homo sapiens gene names (unchecked): IL10, CCL4, CD14, TNF, NRG1
Automatic matches of the figure's words to Mus musculus gene names (unchecked): Il10, Ccl4, Cd14, Tnf, Nrg1

Caption: Macrophages in cardiac fibrosis. (A) During the first phase of tissue inflammation, macrophages acquire a “classically activated” (M1-like) state. In the later phase, macrophages switch into a reparative phenotype, producing anti-inflammatory cytokines, chemokines, and growth factors such as IL-10, TGF-β, VEGF, angiotensin II, bFGF, and PDGF [,]. The transition to this reparative state seems to be induced via nuclear receptor subfamily 4 group A member 1 (NR4A1). M2-like macrophages also produce the pro-fibrotic agent TGF-β that induce collagen secreting and collagen stabilizing myofibroblasts. High numbers of macrophages accumulate in the damaged heart, localizing in proximity to myofibroblasts, that, by producing TGF-β, angiotensin II, PDGF, TNFα, and IL-1β, stimulate induce the differentiation of cardiac fibroblasts into myofibroblasts in an autocrine manner. (B) Some of the cardiac infiltrating fibroblast can originate from a circulating monocytic CD14+ cell subset, termed fibrocytes. Under profibrotic stimulation, these cells have been shown to increase the expression of ECM components, such as collagen and fibronectin, and of the mature myofibroblast marker α-SMA. Increased number of circulating fibrocyte has been observed during cardiac fibrosis, in response to the augmented circulating levels of MCP-1/CCL2, CCL4, and CCL3. (C) Neoregulin-1 (NRG-1) can exert antifibrotic and anti-inflammatory effects acting on macrophages in an ErbB4-mediated manner. After fibrotic stimuli, NRG-1, released from damaged endothelial cells in the endocardium, activates ErB4 and downregulates the PI3K/Akt pathway and the phosphorylation of STAT3 thus reducing the release of proinflammatory mediators such as IL-1β, iNOS, IL-6, and TNF-α. The activation of ErbB4 results in the reduction of new monocytes recruitment and suppression of the inflammatory state. (D) Ly6Chigh macrophages infiltrate in hypoxic areas in a hypoxia-inducible factor (HIF-1α)-dependent manner and inhibits TGF-β cardiac fibroblast activation by the release of oncostatin M (OSM).
